Hydrogenobyrinate a,c diamide
KEGG compound C06503
Also called: Hydrogenobyrinate diamide; Hydrogenobyrinic acid a,c-diamide

Properties:
  Formula: C45H62N6O12
  Exact mass: 878.4426
  Mol weight: 879.01

Reactions:
  Hydrogenobyrinate + 2 L-Glutamine + 2 ATP + 2 H2O <=> Hydrogenobyrinate a,c diamide + 2 Orthophosphate + 2 L-Glutamate + 2 ADP (R05224, EC 6.3.5.9)
  Hydrogenobyrinate a,c diamide + Cobalt ion + ATP + H2O <=> Cob(II)yrinate a,c diamide + Orthophosphate + ADP + H+ (R05227, EC 6.6.1.2)

Pathways:
  Porphyrin metabolism (map00860)
  Metabolic pathways (map01100)
  Biosynthesis of cofactors (map01240)

Modules:
  Cobalamin biosynthesis, aerobic, uroporphyrinogen III => precorrin 2 => cobyrinate a,c-diamide (M00925)

Cross-references:
  PubChem: 8734
  NIKKAJI: J2.762.431F
